5-(cyclohexylmethoxy)-3-(3,4,5-trimethoxyphenyl)-4H-chromen-4-one
organism not stated, Comparative Toxicogenomics Database, MeSH C552770

5-(cyclohexylmethoxy)-3-(3,4,5-trimethoxyphenyl)-4H-chromen-4-one results in decreased activity of protein:
- IL5 (PMID 20472438)
